Gluconeogenesis
Organism: Saccharomyces cerevisiae. WikiPathways WP156.
Classified as: gluconeogenesis pathway

This is the proposed pathway for p-hydroxybenzoate biosynthesis in S. cerevisiae based on genetic studies and incorporation of radiolabeled intermediates.(CITS: [11583838]) 
SOURCE: SGD pathways, http://pathway.yeastgenome.org/server.html

How the pathway is wired (the order is not curated; it follows the arrows of the diagram):
1. malate is converted to Oxaloacetic acid + (H⁺, NADH) (catalysed by (MDH1, MDH3, MDH2))
2. malate is converted to pyruvate + ([CO2], NADH) (catalysed by MAE1)
3. Oxaloacetic acid + ATP is converted to phosphoenolpyruvate + ([CO2], ADP) (catalysed by PCK1)
4. phosphoenolpyruvate + H₂O is converted to 2-phosphoglycerate (catalysed by (ENO2, YMR323W, ENO1, ERR2, ERR1))
5. 2-phosphoglycerate is converted to 3-phosphoglycerate (catalysed by (GPM3, GPM1))
6. 3-phosphoglycerate is converted to 3-phospho-D-glyceroyl-phosphate + ADP (catalysed by PGK1)
7. 3-phospho-D-glyceroyl-phosphate is converted to glyceraldehyde-3-phosphate + (NAD, phosphate) (catalysed by (TDH3, TDH1, TDH2))
8. glyceraldehyde-3-phosphate + Dihydroxy-acetone-phosphate is converted to D-Fructose-1,6-bisphosphate (catalysed by FBA1)
9. D-Fructose-1,6-bisphosphate is converted to fructose-6-phosphate + phosphate (catalysed by FBP1)
10. fructose-6-phosphate is converted to glucose-6-phosphate (catalysed by PGI1)
11. pyruvate is converted to phosphoenolpyruvate

Members (19): ENO2, TDH3, FBP1, GPM3, MDH1, MAE1, PGI1, YMR323W, TDH1, FBA1, ENO1, TDH2, MDH3, GPM1, ERR2, MDH2, PGK1, ERR1, PCK1

Compounds: pyruvate (CHEBI:15361), Dihydroxy-acetone-phosphate (CHEBI:16108), NAD (CHEBI:13389), [CO2] (CHEBI:16526), D-Fructose-1,6-bisphosphate (CHEBI:40595), H₂O (CHEBI:15377), 3-phosphoglycerate (CHEBI:17794), H⁺ (CHEBI:15378), 2-phosphoglycerate (CHEBI:17835), Oxaloacetic acid (CHEBI:30744), glyceraldehyde-3-phosphate (CAS 591-57-1), fructose-6-phosphate (PubChem-compound 15648788), 3-phospho-D-glyceroyl-phosphate (CAS 38168-82-0), ADP (CAS 58-64-0), phosphate (CAS 14265-44-2), malate (CAS 6915-15-7), NADH (CAS 53-84-9), glucose-6-phosphate (CHEBI:75150), ATP (CAS 1927-31-7), phosphoenolpyruvate (CAS 138-08-9)

References:
- Klein CJ et al. (1998) Glucose control in Saccharomyces cerevisiae: the role of Mig1 in metabolic functions. Microbiology. PMID 9467897